Target: ZNF177
Organism: Homo sapiens
Identifier: Q13360
Protein name: Zinc finger protein 177

Regulation collected from pathway and interaction resources:
- Transcription factors without a cited paper, each regulates transcription of ZNF177: STAT2 [HOCOMOCO, KEGG, DoRothEA confidence C]

Intercellular roles and location: intracellular